Automatic matches of the figure's words to Homo sapiens gene names (unchecked): NLRP3, IRF5, ACLY

Caption: Metabolic mechanisms of macrophage polarization. M1 macrophages are characterized by predominantly glycolytic metabolism. Glycolysis consists of breaking down a 6-carbon glucose molecule (where each carbon is depicted as a blue circle, white when phosphorylated) into 3-carbon sugars then into pyruvate, ATP, NADH, and H+. The transcriptional programme that supports glycolysis is mediated by HIF1 and at least in part by IRF5. A Glucose substrate is provided by increased expression of the glucose transporter GLUT1. Meanwhile several glycolytic enzymes undertake non-canonical roles to support M1 effector functions. The mitochondrial tricarboxylic acid (TCA) cycle is disrupted, leading to accumulation of citrate and succinate which also enhance M1 effector function. The M2 macrophage has a fully intact TCA cycle, enhanced OXPHOS and increased mitochondrial biogenesis. ATP citrate lyase (ACLY) is activated downstream of IL4 signaling and enhances M2 effector functions through epigenetic mechanisms and producing substrates for lipogenesis. The sedoheptulose kinase (CARKL) represses the pentose phosphate pathway (PPP). Transcriptional programmes for M2 macrophage metabolism are mediated by PPARγ and LXR. GLUT1, Glucose transporter-1; HK, Hexokinase; NLRP3, NACHT, LRR, and PYD domains-containing protein; OXPHOS, oxidative phosphorylation; TCA, tricarboxylic acid cycle; PPP, pentose phosphate pathway; uPFK2, ubiquitous phosphofructokinase2; PKM2, pyruvate kinase isozyme 2; G6P, glucose-6-phosphate; F6P, fructose-6-phosphate; F1,6BiP, Fructose-1,6-biphosphate; G3P, glyceraldehyde-3-phosphate; DHAP, dihydroxyacetone phosphate; NO, nitrous oxide; ROS, reactive oxygen species; CoA, Coenzyme A; HIF1, hypoxia-inducible factor 1; IRF5, interferon regulatory factor 5; IL-4, interleukin 4; IL-4Rα, IL-4 receptor alpha; ACLY, ATP-citrate lyase; CARKL, carbohydrate kinase like/sedoheptulose kinase; Ac, acetylation mark; PPARγ, peroxisome proliferator-activated receptor gamma; LXR, liver X receptor; SREBP, sterol regulatory element binding protein; PGC-1β, PPARγ coactivator 1-beta.
Paper: Mechanisms of Macrophage Polarization in Insulin Signaling and Sensitivity. Lucie Orliaguet, et al. Front Endocrinol (Lausanne). 2020;11:62. PMC7042402, F4
Pathway figure: Metabolic mechanisms of macrophage polarization
